Ortholog: protein phosphatase 1 regulatory subunit 17
KEGG ortholog K08067
Symbol: PPP1R17, GSBS

## Pathways
Long-term depression (map04730)

## Diseases
Familial hypercholesterolemia (H00155)

## Functional classification
KEGG Orthology (KO) > Brite Hierarchies > Protein families: metabolism > Protein phosphatases and associated proteins
Protein phosphatases and associated proteins > Protein serine/threonine phosphatases > Phosphoprotein phosphatases (PPPs) > Protein phosphatase-1 > PP1-interacting proteins (PIPs)

## Genes in model organisms
Homo sapiens (human): PPP1R17
Mus musculus (house mouse): Ppp1r17
Rattus norvegicus (rat): Ppp1r17
Danio rerio (zebrafish): ppp1r17

## Cross-references
GO: 0004865

## References
Endo S et al. Molecular identification of human G-substrate, a possible downstream component of the cGMP-dependent protein kinase cascade in cerebellar Purkinje cells. Proc Natl Acad Sci U S A 96:2467-72 (1999) doi:10.1073/pnas.96.5.2467
Hall KU et al. Phosphorylation-dependent inhibition of protein phosphatase-1 by G-substrate. A Purkinje cell substrate of the cyclic GMP-dependent protein kinase. J Biol Chem 274:3485-95 (1999) PMID:9920894
